Curated chemical-gene interactions, Comparative Toxicogenomics Database (part 11 of 16)
Organism: Mus musculus

- [the compound co-treated with 2,5,2',5'-tetrachlorobiphenyl co-treated with 2,4,5,2',5'-pentachlorobiphenyl co-treated with 2,2',3',4,4',5-hexachlorobiphenyl co-treated with 2,4,5,2',4',5'-hexachlorobiphenyl co-treated with PCB 180] results in decreased expression of OXLD1 mRNA (PMID 25510870)
- [the compound co-treated with 2,5,2',5'-tetrachlorobiphenyl co-treated with 2,4,5,2',5'-pentachlorobiphenyl co-treated with 2,2',3',4,4',5-hexachlorobiphenyl co-treated with 2,4,5,2',4',5'-hexachlorobiphenyl co-treated with PCB 180] results in increased expression of PABPC2 mRNA (PMID 25510870)
- [the compound co-treated with 2,5,2',5'-tetrachlorobiphenyl co-treated with 2,4,5,2',5'-pentachlorobiphenyl co-treated with 2,2',3',4,4',5-hexachlorobiphenyl co-treated with 2,4,5,2',4',5'-hexachlorobiphenyl co-treated with PCB 180] results in decreased expression of PABPC6 mRNA (PMID 25510870)
- [the compound co-treated with 2,5,2',5'-tetrachlorobiphenyl co-treated with 2,4,5,2',5'-pentachlorobiphenyl co-treated with 2,2',3',4,4',5-hexachlorobiphenyl co-treated with 2,4,5,2',4',5'-hexachlorobiphenyl co-treated with PCB 180] results in increased expression of PADI4 mRNA (PMID 25510870)
- [the compound co-treated with 2,5,2',5'-tetrachlorobiphenyl co-treated with 2,4,5,2',5'-pentachlorobiphenyl co-treated with 2,2',3',4,4',5-hexachlorobiphenyl co-treated with 2,4,5,2',4',5'-hexachlorobiphenyl co-treated with PCB 180] results in decreased expression of PADI6 mRNA (PMID 25510870)
- [the compound co-treated with 2,5,2',5'-tetrachlorobiphenyl co-treated with 2,4,5,2',5'-pentachlorobiphenyl co-treated with 2,2',3',4,4',5-hexachlorobiphenyl co-treated with 2,4,5,2',4',5'-hexachlorobiphenyl co-treated with PCB 180] results in increased expression of PALB2 mRNA (PMID 25510870)
- [the compound co-treated with 2,5,2',5'-tetrachlorobiphenyl co-treated with 2,4,5,2',5'-pentachlorobiphenyl co-treated with 2,2',3',4,4',5-hexachlorobiphenyl co-treated with 2,4,5,2',4',5'-hexachlorobiphenyl co-treated with PCB 180] results in increased expression of PAPLN mRNA (PMID 25510870)
- [the compound co-treated with 2,5,2',5'-tetrachlorobiphenyl co-treated with 2,4,5,2',5'-pentachlorobiphenyl co-treated with 2,2',3',4,4',5-hexachlorobiphenyl co-treated with 2,4,5,2',4',5'-hexachlorobiphenyl co-treated with PCB 180] results in decreased expression of PAQR9 mRNA (PMID 25510870)
- [the compound co-treated with 2,5,2',5'-tetrachlorobiphenyl co-treated with 2,4,5,2',5'-pentachlorobiphenyl co-treated with 2,2',3',4,4',5-hexachlorobiphenyl co-treated with 2,4,5,2',4',5'-hexachlorobiphenyl co-treated with PCB 180] results in increased expression of PARP14 mRNA (PMID 25510870)
- [the compound co-treated with 2,5,2',5'-tetrachlorobiphenyl co-treated with 2,4,5,2',5'-pentachlorobiphenyl co-treated with 2,2',3',4,4',5-hexachlorobiphenyl co-treated with 2,4,5,2',4',5'-hexachlorobiphenyl co-treated with PCB 180] results in increased expression of PARPBP mRNA (PMID 25510870)
- [the compound co-treated with 2,5,2',5'-tetrachlorobiphenyl co-treated with 2,4,5,2',5'-pentachlorobiphenyl co-treated with 2,2',3',4,4',5-hexachlorobiphenyl co-treated with 2,4,5,2',4',5'-hexachlorobiphenyl co-treated with PCB 180] results in decreased expression of PARVA mRNA (PMID 25510870)
- [the compound co-treated with 2,5,2',5'-tetrachlorobiphenyl co-treated with 2,4,5,2',5'-pentachlorobiphenyl co-treated with 2,2',3',4,4',5-hexachlorobiphenyl co-treated with 2,4,5,2',4',5'-hexachlorobiphenyl co-treated with PCB 180] results in increased expression of PASK mRNA (PMID 25510870)
- [the compound co-treated with 2,5,2',5'-tetrachlorobiphenyl co-treated with 2,4,5,2',5'-pentachlorobiphenyl co-treated with 2,2',3',4,4',5-hexachlorobiphenyl co-treated with 2,4,5,2',4',5'-hexachlorobiphenyl co-treated with PCB 180] results in increased expression of PBK mRNA (PMID 25510870)
- [the compound co-treated with 2,5,2',5'-tetrachlorobiphenyl co-treated with 2,4,5,2',5'-pentachlorobiphenyl co-treated with 2,2',3',4,4',5-hexachlorobiphenyl co-treated with 2,4,5,2',4',5'-hexachlorobiphenyl co-treated with PCB 180] results in increased expression of PBRM1 mRNA (PMID 25510870)
- [the compound co-treated with 2,5,2',5'-tetrachlorobiphenyl co-treated with 2,4,5,2',5'-pentachlorobiphenyl co-treated with 2,2',3',4,4',5-hexachlorobiphenyl co-treated with 2,4,5,2',4',5'-hexachlorobiphenyl co-treated with PCB 180] results in decreased expression of PBX1 mRNA (PMID 25510870)
- [the compound co-treated with 2,5,2',5'-tetrachlorobiphenyl co-treated with 2,4,5,2',5'-pentachlorobiphenyl co-treated with 2,2',3',4,4',5-hexachlorobiphenyl co-treated with 2,4,5,2',4',5'-hexachlorobiphenyl co-treated with PCB 180] results in decreased expression of PCDH11X mRNA (PMID 25510870)
- [the compound co-treated with 2,5,2',5'-tetrachlorobiphenyl co-treated with 2,4,5,2',5'-pentachlorobiphenyl co-treated with 2,2',3',4,4',5-hexachlorobiphenyl co-treated with 2,4,5,2',4',5'-hexachlorobiphenyl co-treated with PCB 180] results in decreased expression of PCDH9 mRNA (PMID 25510870)
- [the compound co-treated with 2,5,2',5'-tetrachlorobiphenyl co-treated with 2,4,5,2',5'-pentachlorobiphenyl co-treated with 2,2',3',4,4',5-hexachlorobiphenyl co-treated with 2,4,5,2',4',5'-hexachlorobiphenyl co-treated with PCB 180] results in increased expression of PCDHA8 mRNA (PMID 25510870)
- [the compound co-treated with 2,5,2',5'-tetrachlorobiphenyl co-treated with 2,4,5,2',5'-pentachlorobiphenyl co-treated with 2,2',3',4,4',5-hexachlorobiphenyl co-treated with 2,4,5,2',4',5'-hexachlorobiphenyl co-treated with PCB 180] results in increased expression of PCDHB16 mRNA (PMID 25510870)
- [the compound co-treated with 2,5,2',5'-tetrachlorobiphenyl co-treated with 2,4,5,2',5'-pentachlorobiphenyl co-treated with 2,2',3',4,4',5-hexachlorobiphenyl co-treated with 2,4,5,2',4',5'-hexachlorobiphenyl co-treated with PCB 180] results in increased expression of PCDHB17 mRNA (PMID 25510870)
- [the compound co-treated with 2,5,2',5'-tetrachlorobiphenyl co-treated with 2,4,5,2',5'-pentachlorobiphenyl co-treated with 2,2',3',4,4',5-hexachlorobiphenyl co-treated with 2,4,5,2',4',5'-hexachlorobiphenyl co-treated with PCB 180] results in increased expression of PCDHB21 mRNA (PMID 25510870)
- [the compound co-treated with 2,5,2',5'-tetrachlorobiphenyl co-treated with 2,4,5,2',5'-pentachlorobiphenyl co-treated with 2,2',3',4,4',5-hexachlorobiphenyl co-treated with 2,4,5,2',4',5'-hexachlorobiphenyl co-treated with PCB 180] results in decreased expression of PCNP mRNA (PMID 25510870)
- [the compound co-treated with 2,5,2',5'-tetrachlorobiphenyl co-treated with 2,4,5,2',5'-pentachlorobiphenyl co-treated with 2,2',3',4,4',5-hexachlorobiphenyl co-treated with 2,4,5,2',4',5'-hexachlorobiphenyl co-treated with PCB 180] results in decreased expression of PCP2 mRNA (PMID 25510870)
- [the compound co-treated with 2,5,2',5'-tetrachlorobiphenyl co-treated with 2,4,5,2',5'-pentachlorobiphenyl co-treated with 2,2',3',4,4',5-hexachlorobiphenyl co-treated with 2,4,5,2',4',5'-hexachlorobiphenyl co-treated with PCB 180] results in decreased expression of PCSK1N mRNA (PMID 25510870)
- [the compound co-treated with 2,5,2',5'-tetrachlorobiphenyl co-treated with 2,4,5,2',5'-pentachlorobiphenyl co-treated with 2,2',3',4,4',5-hexachlorobiphenyl co-treated with 2,4,5,2',4',5'-hexachlorobiphenyl co-treated with PCB 180] results in increased expression of PCSK9 mRNA (PMID 25510870)
- [the compound co-treated with 2,5,2',5'-tetrachlorobiphenyl co-treated with 2,4,5,2',5'-pentachlorobiphenyl co-treated with 2,2',3',4,4',5-hexachlorobiphenyl co-treated with 2,4,5,2',4',5'-hexachlorobiphenyl co-treated with PCB 180] results in increased expression of PDE1C mRNA (PMID 25510870)
- [the compound co-treated with 2,5,2',5'-tetrachlorobiphenyl co-treated with 2,4,5,2',5'-pentachlorobiphenyl co-treated with 2,2',3',4,4',5-hexachlorobiphenyl co-treated with 2,4,5,2',4',5'-hexachlorobiphenyl co-treated with PCB 180] results in decreased expression of PDE4B mRNA (PMID 25510870)
- [the compound co-treated with 2,5,2',5'-tetrachlorobiphenyl co-treated with 2,4,5,2',5'-pentachlorobiphenyl co-treated with 2,2',3',4,4',5-hexachlorobiphenyl co-treated with 2,4,5,2',4',5'-hexachlorobiphenyl co-treated with PCB 180] results in increased expression of PDE4DIP mRNA (PMID 25510870)
- [the compound co-treated with 2,5,2',5'-tetrachlorobiphenyl co-treated with 2,4,5,2',5'-pentachlorobiphenyl co-treated with 2,2',3',4,4',5-hexachlorobiphenyl co-treated with 2,4,5,2',4',5'-hexachlorobiphenyl co-treated with PCB 180] results in increased expression of PDE5A mRNA (PMID 25510870)
- [the compound co-treated with 2,5,2',5'-tetrachlorobiphenyl co-treated with 2,4,5,2',5'-pentachlorobiphenyl co-treated with 2,2',3',4,4',5-hexachlorobiphenyl co-treated with 2,4,5,2',4',5'-hexachlorobiphenyl co-treated with PCB 180] results in decreased expression of PDE6H mRNA (PMID 25510870)
- [the compound co-treated with 2,5,2',5'-tetrachlorobiphenyl co-treated with 2,4,5,2',5'-pentachlorobiphenyl co-treated with 2,2',3',4,4',5-hexachlorobiphenyl co-treated with 2,4,5,2',4',5'-hexachlorobiphenyl co-treated with PCB 180] results in increased expression of PDE7A mRNA (PMID 25510870)
- [the compound co-treated with 2,5,2',5'-tetrachlorobiphenyl co-treated with 2,4,5,2',5'-pentachlorobiphenyl co-treated with 2,2',3',4,4',5-hexachlorobiphenyl co-treated with 2,4,5,2',4',5'-hexachlorobiphenyl co-treated with PCB 180] results in decreased expression of PDE7B mRNA (PMID 25510870)
- [the compound co-treated with 2,5,2',5'-tetrachlorobiphenyl co-treated with 2,4,5,2',5'-pentachlorobiphenyl co-treated with 2,2',3',4,4',5-hexachlorobiphenyl co-treated with 2,4,5,2',4',5'-hexachlorobiphenyl co-treated with PCB 180] results in increased expression of PDGFRA mRNA (PMID 25510870)
- [the compound co-treated with 2,5,2',5'-tetrachlorobiphenyl co-treated with 2,4,5,2',5'-pentachlorobiphenyl co-treated with 2,2',3',4,4',5-hexachlorobiphenyl co-treated with 2,4,5,2',4',5'-hexachlorobiphenyl co-treated with PCB 180] results in decreased expression of PDLIM2 mRNA (PMID 25510870)
- [the compound co-treated with 2,5,2',5'-tetrachlorobiphenyl co-treated with 2,4,5,2',5'-pentachlorobiphenyl co-treated with 2,2',3',4,4',5-hexachlorobiphenyl co-treated with 2,4,5,2',4',5'-hexachlorobiphenyl co-treated with PCB 180] results in decreased expression of PDP2 mRNA (PMID 25510870)
- [the compound co-treated with 2,5,2',5'-tetrachlorobiphenyl co-treated with 2,4,5,2',5'-pentachlorobiphenyl co-treated with 2,2',3',4,4',5-hexachlorobiphenyl co-treated with 2,4,5,2',4',5'-hexachlorobiphenyl co-treated with PCB 180] results in decreased expression of PDXK mRNA (PMID 25510870)
- [the compound co-treated with 2,5,2',5'-tetrachlorobiphenyl co-treated with 2,4,5,2',5'-pentachlorobiphenyl co-treated with 2,2',3',4,4',5-hexachlorobiphenyl co-treated with 2,4,5,2',4',5'-hexachlorobiphenyl co-treated with PCB 180] results in decreased expression of PDZD9 mRNA (PMID 25510870)
- [the compound co-treated with 2,5,2',5'-tetrachlorobiphenyl co-treated with 2,4,5,2',5'-pentachlorobiphenyl co-treated with 2,2',3',4,4',5-hexachlorobiphenyl co-treated with 2,4,5,2',4',5'-hexachlorobiphenyl co-treated with PCB 180] results in decreased expression of PENK mRNA (PMID 25510870)
- [the compound co-treated with 2,5,2',5'-tetrachlorobiphenyl co-treated with 2,4,5,2',5'-pentachlorobiphenyl co-treated with 2,2',3',4,4',5-hexachlorobiphenyl co-treated with 2,4,5,2',4',5'-hexachlorobiphenyl co-treated with PCB 180] results in decreased expression of PEX5L mRNA (PMID 25510870)
- [the compound co-treated with 2,5,2',5'-tetrachlorobiphenyl co-treated with 2,4,5,2',5'-pentachlorobiphenyl co-treated with 2,2',3',4,4',5-hexachlorobiphenyl co-treated with 2,4,5,2',4',5'-hexachlorobiphenyl co-treated with PCB 180] results in decreased expression of PFDN5 mRNA (PMID 25510870)
- [the compound co-treated with 2,5,2',5'-tetrachlorobiphenyl co-treated with 2,4,5,2',5'-pentachlorobiphenyl co-treated with 2,2',3',4,4',5-hexachlorobiphenyl co-treated with 2,4,5,2',4',5'-hexachlorobiphenyl co-treated with PCB 180] results in increased expression of PFKFB1 mRNA (PMID 25510870)
- [the compound co-treated with 2,5,2',5'-tetrachlorobiphenyl co-treated with 2,4,5,2',5'-pentachlorobiphenyl co-treated with 2,2',3',4,4',5-hexachlorobiphenyl co-treated with 2,4,5,2',4',5'-hexachlorobiphenyl co-treated with PCB 180] results in decreased expression of PFKP mRNA (PMID 25510870)
- [the compound co-treated with 2,5,2',5'-tetrachlorobiphenyl co-treated with 2,4,5,2',5'-pentachlorobiphenyl co-treated with 2,2',3',4,4',5-hexachlorobiphenyl co-treated with 2,4,5,2',4',5'-hexachlorobiphenyl co-treated with PCB 180] results in decreased expression of PGC mRNA (PMID 25510870)
- [the compound co-treated with 2,5,2',5'-tetrachlorobiphenyl co-treated with 2,4,5,2',5'-pentachlorobiphenyl co-treated with 2,2',3',4,4',5-hexachlorobiphenyl co-treated with 2,4,5,2',4',5'-hexachlorobiphenyl co-treated with PCB 180] results in decreased expression of PGR mRNA (PMID 25510870)
- [the compound co-treated with 2,5,2',5'-tetrachlorobiphenyl co-treated with 2,4,5,2',5'-pentachlorobiphenyl co-treated with 2,2',3',4,4',5-hexachlorobiphenyl co-treated with 2,4,5,2',4',5'-hexachlorobiphenyl co-treated with PCB 180] results in increased expression of PHF20L1 mRNA (PMID 25510870)
- [the compound co-treated with 2,5,2',5'-tetrachlorobiphenyl co-treated with 2,4,5,2',5'-pentachlorobiphenyl co-treated with 2,2',3',4,4',5-hexachlorobiphenyl co-treated with 2,4,5,2',4',5'-hexachlorobiphenyl co-treated with PCB 180] results in increased expression of PHF6 mRNA (PMID 25510870)
- [the compound co-treated with 2,5,2',5'-tetrachlorobiphenyl co-treated with 2,4,5,2',5'-pentachlorobiphenyl co-treated with 2,2',3',4,4',5-hexachlorobiphenyl co-treated with 2,4,5,2',4',5'-hexachlorobiphenyl co-treated with PCB 180] results in increased expression of PHIP mRNA (PMID 25510870)
- [the compound co-treated with 2,5,2',5'-tetrachlorobiphenyl co-treated with 2,4,5,2',5'-pentachlorobiphenyl co-treated with 2,2',3',4,4',5-hexachlorobiphenyl co-treated with 2,4,5,2',4',5'-hexachlorobiphenyl co-treated with PCB 180] results in decreased expression of PHLDB3 mRNA (PMID 25510870)
- [the compound co-treated with 2,5,2',5'-tetrachlorobiphenyl co-treated with 2,4,5,2',5'-pentachlorobiphenyl co-treated with 2,2',3',4,4',5-hexachlorobiphenyl co-treated with 2,4,5,2',4',5'-hexachlorobiphenyl co-treated with PCB 180] results in increased expression of PHXR4 mRNA (PMID 25510870)
- [the compound co-treated with 2,5,2',5'-tetrachlorobiphenyl co-treated with 2,4,5,2',5'-pentachlorobiphenyl co-treated with 2,2',3',4,4',5-hexachlorobiphenyl co-treated with 2,4,5,2',4',5'-hexachlorobiphenyl co-treated with PCB 180] results in decreased expression of PHYHIP mRNA (PMID 25510870)
- [the compound co-treated with 2,5,2',5'-tetrachlorobiphenyl co-treated with 2,4,5,2',5'-pentachlorobiphenyl co-treated with 2,2',3',4,4',5-hexachlorobiphenyl co-treated with 2,4,5,2',4',5'-hexachlorobiphenyl co-treated with PCB 180] results in increased expression of PIDD1 mRNA (PMID 25510870)
- [the compound co-treated with 2,5,2',5'-tetrachlorobiphenyl co-treated with 2,4,5,2',5'-pentachlorobiphenyl co-treated with 2,2',3',4,4',5-hexachlorobiphenyl co-treated with 2,4,5,2',4',5'-hexachlorobiphenyl co-treated with PCB 180] results in increased expression of PIK3CG mRNA (PMID 25510870)
- [the compound co-treated with 2,5,2',5'-tetrachlorobiphenyl co-treated with 2,4,5,2',5'-pentachlorobiphenyl co-treated with 2,2',3',4,4',5-hexachlorobiphenyl co-treated with 2,4,5,2',4',5'-hexachlorobiphenyl co-treated with PCB 180] results in decreased expression of PILRB2 mRNA (PMID 25510870)
- [the compound co-treated with 2,5,2',5'-tetrachlorobiphenyl co-treated with 2,4,5,2',5'-pentachlorobiphenyl co-treated with 2,2',3',4,4',5-hexachlorobiphenyl co-treated with 2,4,5,2',4',5'-hexachlorobiphenyl co-treated with PCB 180] results in increased expression of PIMREG mRNA (PMID 25510870)
- [the compound co-treated with 2,5,2',5'-tetrachlorobiphenyl co-treated with 2,4,5,2',5'-pentachlorobiphenyl co-treated with 2,2',3',4,4',5-hexachlorobiphenyl co-treated with 2,4,5,2',4',5'-hexachlorobiphenyl co-treated with PCB 180] results in decreased expression of PIP5K1C mRNA (PMID 25510870)
- [the compound co-treated with 2,5,2',5'-tetrachlorobiphenyl co-treated with 2,4,5,2',5'-pentachlorobiphenyl co-treated with 2,2',3',4,4',5-hexachlorobiphenyl co-treated with 2,4,5,2',4',5'-hexachlorobiphenyl co-treated with PCB 180] results in increased expression of PIRA7 mRNA (PMID 25510870)
- [the compound co-treated with 2,5,2',5'-tetrachlorobiphenyl co-treated with 2,4,5,2',5'-pentachlorobiphenyl co-treated with 2,2',3',4,4',5-hexachlorobiphenyl co-treated with 2,4,5,2',4',5'-hexachlorobiphenyl co-treated with PCB 180] results in decreased expression of PITPNM1 mRNA (PMID 25510870)
- [the compound co-treated with 2,5,2',5'-tetrachlorobiphenyl co-treated with 2,4,5,2',5'-pentachlorobiphenyl co-treated with 2,2',3',4,4',5-hexachlorobiphenyl co-treated with 2,4,5,2',4',5'-hexachlorobiphenyl co-treated with PCB 180] results in increased expression of PJVK mRNA (PMID 25510870)
- [the compound co-treated with 2,5,2',5'-tetrachlorobiphenyl co-treated with 2,4,5,2',5'-pentachlorobiphenyl co-treated with 2,2',3',4,4',5-hexachlorobiphenyl co-treated with 2,4,5,2',4',5'-hexachlorobiphenyl co-treated with PCB 180] results in decreased expression of PLA2G2E mRNA (PMID 25510870)
- [the compound co-treated with 2,5,2',5'-tetrachlorobiphenyl co-treated with 2,4,5,2',5'-pentachlorobiphenyl co-treated with 2,2',3',4,4',5-hexachlorobiphenyl co-treated with 2,4,5,2',4',5'-hexachlorobiphenyl co-treated with PCB 180] results in increased expression of PLAGL1 mRNA (PMID 25510870)
- [the compound co-treated with 2,5,2',5'-tetrachlorobiphenyl co-treated with 2,4,5,2',5'-pentachlorobiphenyl co-treated with 2,2',3',4,4',5-hexachlorobiphenyl co-treated with 2,4,5,2',4',5'-hexachlorobiphenyl co-treated with PCB 180] results in decreased expression of PLCB4 mRNA (PMID 25510870)
- [the compound co-treated with 2,5,2',5'-tetrachlorobiphenyl co-treated with 2,4,5,2',5'-pentachlorobiphenyl co-treated with 2,2',3',4,4',5-hexachlorobiphenyl co-treated with 2,4,5,2',4',5'-hexachlorobiphenyl co-treated with PCB 180] results in decreased expression of PLCD3 mRNA (PMID 25510870)
- [the compound co-treated with 2,5,2',5'-tetrachlorobiphenyl co-treated with 2,4,5,2',5'-pentachlorobiphenyl co-treated with 2,2',3',4,4',5-hexachlorobiphenyl co-treated with 2,4,5,2',4',5'-hexachlorobiphenyl co-treated with PCB 180] results in increased expression of PLCG1 mRNA (PMID 25510870)
- [the compound co-treated with 2,5,2',5'-tetrachlorobiphenyl co-treated with 2,4,5,2',5'-pentachlorobiphenyl co-treated with 2,2',3',4,4',5-hexachlorobiphenyl co-treated with 2,4,5,2',4',5'-hexachlorobiphenyl co-treated with PCB 180] results in decreased expression of PLCH2 mRNA (PMID 25510870)
- [the compound co-treated with 2,5,2',5'-tetrachlorobiphenyl co-treated with 2,4,5,2',5'-pentachlorobiphenyl co-treated with 2,2',3',4,4',5-hexachlorobiphenyl co-treated with 2,4,5,2',4',5'-hexachlorobiphenyl co-treated with PCB 180] results in decreased expression of PLCXD3 mRNA (PMID 25510870)
- [the compound co-treated with 2,5,2',5'-tetrachlorobiphenyl co-treated with 2,4,5,2',5'-pentachlorobiphenyl co-treated with 2,2',3',4,4',5-hexachlorobiphenyl co-treated with 2,4,5,2',4',5'-hexachlorobiphenyl co-treated with PCB 180] results in decreased expression of PLEKHA1 mRNA (PMID 25510870)
- [the compound co-treated with 2,5,2',5'-tetrachlorobiphenyl co-treated with 2,4,5,2',5'-pentachlorobiphenyl co-treated with 2,2',3',4,4',5-hexachlorobiphenyl co-treated with 2,4,5,2',4',5'-hexachlorobiphenyl co-treated with PCB 180] results in increased expression of PLEKHA6 mRNA (PMID 25510870)
- [the compound co-treated with 2,5,2',5'-tetrachlorobiphenyl co-treated with 2,4,5,2',5'-pentachlorobiphenyl co-treated with 2,2',3',4,4',5-hexachlorobiphenyl co-treated with 2,4,5,2',4',5'-hexachlorobiphenyl co-treated with PCB 180] results in decreased expression of PLEKHB1 mRNA (PMID 25510870)
- [the compound co-treated with 2,5,2',5'-tetrachlorobiphenyl co-treated with 2,4,5,2',5'-pentachlorobiphenyl co-treated with 2,2',3',4,4',5-hexachlorobiphenyl co-treated with 2,4,5,2',4',5'-hexachlorobiphenyl co-treated with PCB 180] results in decreased expression of PLEKHD1 mRNA (PMID 25510870)
- [the compound co-treated with 2,5,2',5'-tetrachlorobiphenyl co-treated with 2,4,5,2',5'-pentachlorobiphenyl co-treated with 2,2',3',4,4',5-hexachlorobiphenyl co-treated with 2,4,5,2',4',5'-hexachlorobiphenyl co-treated with PCB 180] results in decreased expression of PLEKHG6 mRNA (PMID 25510870)
- [the compound co-treated with 2,5,2',5'-tetrachlorobiphenyl co-treated with 2,4,5,2',5'-pentachlorobiphenyl co-treated with 2,2',3',4,4',5-hexachlorobiphenyl co-treated with 2,4,5,2',4',5'-hexachlorobiphenyl co-treated with PCB 180] results in increased expression of PLK1 mRNA (PMID 25510870)
- [the compound co-treated with 2,5,2',5'-tetrachlorobiphenyl co-treated with 2,4,5,2',5'-pentachlorobiphenyl co-treated with 2,2',3',4,4',5-hexachlorobiphenyl co-treated with 2,4,5,2',4',5'-hexachlorobiphenyl co-treated with PCB 180] results in decreased expression of PLN mRNA (PMID 25510870)
- [the compound co-treated with 2,5,2',5'-tetrachlorobiphenyl co-treated with 2,4,5,2',5'-pentachlorobiphenyl co-treated with 2,2',3',4,4',5-hexachlorobiphenyl co-treated with 2,4,5,2',4',5'-hexachlorobiphenyl co-treated with PCB 180] results in increased expression of PLPBP mRNA (PMID 25510870)
- [the compound co-treated with 2,5,2',5'-tetrachlorobiphenyl co-treated with 2,4,5,2',5'-pentachlorobiphenyl co-treated with 2,2',3',4,4',5-hexachlorobiphenyl co-treated with 2,4,5,2',4',5'-hexachlorobiphenyl co-treated with PCB 180] results in increased expression of PLPPR1 mRNA (PMID 25510870)
- [the compound co-treated with 2,5,2',5'-tetrachlorobiphenyl co-treated with 2,4,5,2',5'-pentachlorobiphenyl co-treated with 2,2',3',4,4',5-hexachlorobiphenyl co-treated with 2,4,5,2',4',5'-hexachlorobiphenyl co-treated with PCB 180] results in increased expression of PLPPR3 mRNA (PMID 25510870)
- [the compound co-treated with 2,5,2',5'-tetrachlorobiphenyl co-treated with 2,4,5,2',5'-pentachlorobiphenyl co-treated with 2,2',3',4,4',5-hexachlorobiphenyl co-treated with 2,4,5,2',4',5'-hexachlorobiphenyl co-treated with PCB 180] results in increased expression of PLXNA2 mRNA (PMID 25510870)
- [the compound co-treated with 2,5,2',5'-tetrachlorobiphenyl co-treated with 2,4,5,2',5'-pentachlorobiphenyl co-treated with 2,2',3',4,4',5-hexachlorobiphenyl co-treated with 2,4,5,2',4',5'-hexachlorobiphenyl co-treated with PCB 180] results in increased expression of PLXNA3 mRNA (PMID 25510870)
- [the compound co-treated with 2,5,2',5'-tetrachlorobiphenyl co-treated with 2,4,5,2',5'-pentachlorobiphenyl co-treated with 2,2',3',4,4',5-hexachlorobiphenyl co-treated with 2,4,5,2',4',5'-hexachlorobiphenyl co-treated with PCB 180] results in decreased expression of PLXNA4OS1 mRNA (PMID 25510870)
- [the compound co-treated with 2,5,2',5'-tetrachlorobiphenyl co-treated with 2,4,5,2',5'-pentachlorobiphenyl co-treated with 2,2',3',4,4',5-hexachlorobiphenyl co-treated with 2,4,5,2',4',5'-hexachlorobiphenyl co-treated with PCB 180] results in increased expression of PLXNC1 mRNA (PMID 25510870)
- [the compound co-treated with 2,5,2',5'-tetrachlorobiphenyl co-treated with 2,4,5,2',5'-pentachlorobiphenyl co-treated with 2,2',3',4,4',5-hexachlorobiphenyl co-treated with 2,4,5,2',4',5'-hexachlorobiphenyl co-treated with PCB 180] results in decreased expression of PNCK mRNA (PMID 25510870)
- [the compound co-treated with 2,5,2',5'-tetrachlorobiphenyl co-treated with 2,4,5,2',5'-pentachlorobiphenyl co-treated with 2,2',3',4,4',5-hexachlorobiphenyl co-treated with 2,4,5,2',4',5'-hexachlorobiphenyl co-treated with PCB 180] results in increased expression of PNISR mRNA (PMID 25510870)
- [the compound co-treated with 2,5,2',5'-tetrachlorobiphenyl co-treated with 2,4,5,2',5'-pentachlorobiphenyl co-treated with 2,2',3',4,4',5-hexachlorobiphenyl co-treated with 2,4,5,2',4',5'-hexachlorobiphenyl co-treated with PCB 180] results in increased expression of PNLIP mRNA (PMID 25510870)
- [the compound co-treated with 2,5,2',5'-tetrachlorobiphenyl co-treated with 2,4,5,2',5'-pentachlorobiphenyl co-treated with 2,2',3',4,4',5-hexachlorobiphenyl co-treated with 2,4,5,2',4',5'-hexachlorobiphenyl co-treated with PCB 180] results in decreased expression of PNPLA5 mRNA (PMID 25510870)
- [the compound co-treated with 2,5,2',5'-tetrachlorobiphenyl co-treated with 2,4,5,2',5'-pentachlorobiphenyl co-treated with 2,2',3',4,4',5-hexachlorobiphenyl co-treated with 2,4,5,2',4',5'-hexachlorobiphenyl co-treated with PCB 180] results in increased expression of POLA1 mRNA (PMID 25510870)
- [the compound co-treated with 2,5,2',5'-tetrachlorobiphenyl co-treated with 2,4,5,2',5'-pentachlorobiphenyl co-treated with 2,2',3',4,4',5-hexachlorobiphenyl co-treated with 2,4,5,2',4',5'-hexachlorobiphenyl co-treated with PCB 180] results in increased expression of POLA2 mRNA (PMID 25510870)
- [the compound co-treated with 2,5,2',5'-tetrachlorobiphenyl co-treated with 2,4,5,2',5'-pentachlorobiphenyl co-treated with 2,2',3',4,4',5-hexachlorobiphenyl co-treated with 2,4,5,2',4',5'-hexachlorobiphenyl co-treated with PCB 180] results in increased expression of POLE mRNA (PMID 25510870)
- [the compound co-treated with 2,5,2',5'-tetrachlorobiphenyl co-treated with 2,4,5,2',5'-pentachlorobiphenyl co-treated with 2,2',3',4,4',5-hexachlorobiphenyl co-treated with 2,4,5,2',4',5'-hexachlorobiphenyl co-treated with PCB 180] results in increased expression of POLE2 mRNA (PMID 25510870)
- [the compound co-treated with 2,5,2',5'-tetrachlorobiphenyl co-treated with 2,4,5,2',5'-pentachlorobiphenyl co-treated with 2,2',3',4,4',5-hexachlorobiphenyl co-treated with 2,4,5,2',4',5'-hexachlorobiphenyl co-treated with PCB 180] results in increased expression of POLQ mRNA (PMID 25510870)
- [the compound co-treated with 2,5,2',5'-tetrachlorobiphenyl co-treated with 2,4,5,2',5'-pentachlorobiphenyl co-treated with 2,2',3',4,4',5-hexachlorobiphenyl co-treated with 2,4,5,2',4',5'-hexachlorobiphenyl co-treated with PCB 180] results in increased expression of POLR1A mRNA (PMID 25510870)
- [the compound co-treated with 2,5,2',5'-tetrachlorobiphenyl co-treated with 2,4,5,2',5'-pentachlorobiphenyl co-treated with 2,2',3',4,4',5-hexachlorobiphenyl co-treated with 2,4,5,2',4',5'-hexachlorobiphenyl co-treated with PCB 180] results in decreased expression of POM121L2 mRNA (PMID 25510870)
- [the compound co-treated with 2,5,2',5'-tetrachlorobiphenyl co-treated with 2,4,5,2',5'-pentachlorobiphenyl co-treated with 2,2',3',4,4',5-hexachlorobiphenyl co-treated with 2,4,5,2',4',5'-hexachlorobiphenyl co-treated with PCB 180] results in increased expression of POPDC1 mRNA (PMID 25510870)
- [the compound co-treated with 2,5,2',5'-tetrachlorobiphenyl co-treated with 2,4,5,2',5'-pentachlorobiphenyl co-treated with 2,2',3',4,4',5-hexachlorobiphenyl co-treated with 2,4,5,2',4',5'-hexachlorobiphenyl co-treated with PCB 180] results in increased expression of POPDC3 mRNA (PMID 25510870)
- [the compound co-treated with 2,5,2',5'-tetrachlorobiphenyl co-treated with 2,4,5,2',5'-pentachlorobiphenyl co-treated with 2,2',3',4,4',5-hexachlorobiphenyl co-treated with 2,4,5,2',4',5'-hexachlorobiphenyl co-treated with PCB 180] results in increased expression of POU5F2 mRNA (PMID 25510870)
- [the compound co-treated with 2,5,2',5'-tetrachlorobiphenyl co-treated with 2,4,5,2',5'-pentachlorobiphenyl co-treated with 2,2',3',4,4',5-hexachlorobiphenyl co-treated with 2,4,5,2',4',5'-hexachlorobiphenyl co-treated with PCB 180] results in decreased expression of PPFIA3 mRNA (PMID 25510870)
- [the compound co-treated with 2,5,2',5'-tetrachlorobiphenyl co-treated with 2,4,5,2',5'-pentachlorobiphenyl co-treated with 2,2',3',4,4',5-hexachlorobiphenyl co-treated with 2,4,5,2',4',5'-hexachlorobiphenyl co-treated with PCB 180] results in decreased expression of PPFIA4 mRNA (PMID 25510870)
- [the compound co-treated with 2,5,2',5'-tetrachlorobiphenyl co-treated with 2,4,5,2',5'-pentachlorobiphenyl co-treated with 2,2',3',4,4',5-hexachlorobiphenyl co-treated with 2,4,5,2',4',5'-hexachlorobiphenyl co-treated with PCB 180] results in increased expression of PPM1E mRNA (PMID 25510870)
- [the compound co-treated with 2,5,2',5'-tetrachlorobiphenyl co-treated with 2,4,5,2',5'-pentachlorobiphenyl co-treated with 2,2',3',4,4',5-hexachlorobiphenyl co-treated with 2,4,5,2',4',5'-hexachlorobiphenyl co-treated with PCB 180] results in decreased expression of PPM1J mRNA (PMID 25510870)
- [the compound co-treated with 2,5,2',5'-tetrachlorobiphenyl co-treated with 2,4,5,2',5'-pentachlorobiphenyl co-treated with 2,2',3',4,4',5-hexachlorobiphenyl co-treated with 2,4,5,2',4',5'-hexachlorobiphenyl co-treated with PCB 180] results in increased expression of PPNR mRNA (PMID 25510870)
- [the compound co-treated with 2,5,2',5'-tetrachlorobiphenyl co-treated with 2,4,5,2',5'-pentachlorobiphenyl co-treated with 2,2',3',4,4',5-hexachlorobiphenyl co-treated with 2,4,5,2',4',5'-hexachlorobiphenyl co-treated with PCB 180] results in decreased expression of PPP1R1B mRNA (PMID 25510870)

Compound: 2,4,4'-trichlorobiphenyl (MeSH C081766)
